Receptor: Bambi
Organism: Mus musculus
Protein name: BMP and activin membrane-bound inhibitor homolog

Ligands in cell-cell communication lists:
Inhba (Inhibin beta A chain): listed by Baccin 2020, Cain 2020, LIANA mouse consensus, NicheNet v1, OmniPath ligrecextra, Skelly 2018; stimulation; Cytokine; secreted ligand; curators' verdict: incorrect; PMID 10918299
Tgfb1 (Transforming growth factor beta-1 proprotein): listed by NicheNet v1; predicted